# FOXP2 (forkhead box P2)

Organism: Homo sapiens
Source: CollecTRI
Content: signed transcription factor to target gene interactions collected from curated and text-mined resources

Activated targets (5):
- AUTS2 (activator of transcription and developmental regulator AUTS2): SIGNOR; PMID 25232744
- GRIN2B (glutamate ionotropic receptor NMDA type subunit 2B): SIGNOR; PMID 25232744
- PLAUR (plasminogen activator, urokinase receptor): DoRothEA-A, ExTRI, HTRI, TRRUST; PMID 20858596, 21711233
- RELN (reelin): SIGNOR; PMID 25232744
- SRPX (sushi repeat containing protein X-linked): TRRUST; PMID 20858596

Repressed targets (5):
- SCGB1A1 (secretoglobin family 1A member 1): ExTRI, GOA; PMID 11358962, 14701752, 20553735
- NKX2-1 (NK2 homeobox 1): TRRUST; PMID 18239190
- SRPX2 (sushi repeat containing protein X-linked 2): ExTRI, NTNU curated, TRRUST; PMID 20858596, 21711233
- CNTNAP2 (contactin associated protein 2): DoRothEA-A, ExTRI, HTRI, TRRUST; PMID 18987363, 18987364, 19582487
- MET (MET proto-oncogene, receptor tyrosine kinase): ExTRI, SIGNOR, TRRUST; PMID 21832174

Targets with no sign in the literature, counted as activated by default (1):
- SFTPC (surfactant protein C): ExTRI; PMID 11358962, 18239190, 20553735
